YNCK0004W (SGD:S000006651)
Organism: Saccharomyces cerevisiae S288C
Type: Gene Ontology causal activity model

Annotated activities:
- YNCK0004W acts in translational elongation [PMID 9023104]
- YNCK0004W acts in regulation of translation in response to stress [PMID 27609601]
- YNCK0004W has ribosome binding [PMID 27609601]
- YNCK0004W has translation repressor activity [PMID 27609601]
- YNCK0004W has triplet codon-amino acid adaptor activity [PMID 9023104]
Other statements:
- YNCK0004W (located in cytosol) [PMID 9023104]